Pathway: L-proline biosynthesis
Organism: Bifidobacterium animalis subsp. lactis (strain AD011)

Class: Amino-acid biosynthesis

Sub-pathway: L-glutamate 5-semialdehyde from L-glutamate
Step 1 of 2: Glutamate 5-kinase, gene proB (BLA_0291), UniProt B8DVU2, EC 2.7.2.11
  L-glutamate + ATP = L-glutamyl 5-phosphate + ADP [RHEA:14877]
  Location: Cytoplasm
  Evidence for the pathway: by sequence model
